testosterone glucuronate
Mus musculus, Comparative Toxicogenomics Database, MeSH C015529

Interactions in context:
- testosterone glucuronate inhibits the reaction [KL protein results in increased hydrolysis of Glucuronides] (PMID 14701853)
